AXL (Homo sapiens): relations recorded in PhosphoSitePlus

AXL changes the state of AKT1 [PMID 1374684, 1381348, 2466336, 2833705, 7543144, 7624799 and 1461 more]; FYN [PMID 1374684, 1381348, 1985196, 2466336, 2833705, 7543144 and 209 more]; LCK [PMID 1374684, 1381348, 1639064, 2466336, 2833705, 3352600 and 226 more].
AXL controls phosphorylation of AKT1 [PMID 8978681, 9228007, 9445477, 9690513, 9722592, 10377409 and 1344 more]; ELMO1 [PMID 15592455, 15952790, 19605366, 20562096, 25332238, 26205662]; ELMO2 [PMID 20562096, 25159151, 25332238, 28600358]; ERRFI1 [PMID 17016520, 17646646, 18083107, 18180459, 18271526, 18776048 and 13 more]; FYN [PMID 1985196, 9425276, 11983687, 12921535, 15316024, 15489898 and 86 more]; HCK [PMID 9822689, 10644735, 16464493, 16497976, 16946300, 17016520 and 55 more]; LCK [PMID 1639064, 3352600, 8258691, 8945479, 10962552, 11828322 and 103 more]; LYN [PMID 9171348, 15489898, 15626731, 16946300, 17016520, 17360941 and 66 more]; MLKL [PMID 31230815]; SRC [PMID 2136766, 7578094, 9271228, 10958798, 11278940, 11304462 and 364 more]; STAT3 [PMID 8626374, 9305919, 9724754, 10521505, 10542198, 10660304 and 401 more]; STAT5A [PMID 9573010, 9813040, 10803464, 10849428, 11046040, 11254359 and 123 more]; STAT5B [PMID 11046040, 11751923, 11875080, 12411494, 12456798, 12879454 and 58 more]; YES1 [PMID 15489898, 15917250, 15951569, 16094384, 16946300, 17016520 and 69 more].